triclopyr
Mus musculus, Comparative Toxicogenomics Database, MeSH C032742

Triclopyr results in decreased expression of mRNA:
- mt-Atp6, mt-Co1, mt-Cytb, Foxo1, Grin1, mt-Nd1 (PMID 21318024)

Triclopyr results in increased expression of mRNA:
- Ppargc1a, Prdx1, Prdx2, Prdx3, Prdx5 (PMID 21318024)

Interactions in context:
- arginyl-2,'6'-dimethyltyrosyl-lysyl-phenylalaninamide promotes the reaction [triclopyr results in decreased expression of ATP6 mRNA] (PMID 21318024)
- arginyl-2,'6'-dimethyltyrosyl-lysyl-phenylalaninamide inhibits the reaction [triclopyr results in decreased expression of COX1 mRNA] (PMID 21318024)
- arginyl-2,'6'-dimethyltyrosyl-lysyl-phenylalaninamide promotes the reaction [triclopyr results in decreased expression of CYTB mRNA] (PMID 21318024)
- arginyl-2,'6'-dimethyltyrosyl-lysyl-phenylalaninamide promotes the reaction [triclopyr results in decreased expression of FOXO1 mRNA] (PMID 21318024)
- arginyl-2,'6'-dimethyltyrosyl-lysyl-phenylalaninamide inhibits the reaction [triclopyr results in decreased expression of GRIN1 mRNA] (PMID 21318024)
- arginyl-2,'6'-dimethyltyrosyl-lysyl-phenylalaninamide inhibits the reaction [triclopyr results in decreased expression of ND1 mRNA] (PMID 21318024)
- arginyl-2,'6'-dimethyltyrosyl-lysyl-phenylalaninamide promotes the reaction [triclopyr results in increased expression of PPARGC1A mRNA] (PMID 21318024)
- arginyl-2,'6'-dimethyltyrosyl-lysyl-phenylalaninamide promotes the reaction [triclopyr results in increased expression of PRDX1 mRNA] (PMID 21318024)
- arginyl-2,'6'-dimethyltyrosyl-lysyl-phenylalaninamide promotes the reaction [triclopyr results in increased expression of PRDX2 mRNA] (PMID 21318024)
- arginyl-2,'6'-dimethyltyrosyl-lysyl-phenylalaninamide promotes the reaction [triclopyr results in increased expression of PRDX3 mRNA] (PMID 21318024)
- [arginyl-2,'6'-dimethyltyrosyl-lysyl-phenylalaninamide co-treated with triclopyr] results in increased expression of PRDX4 mRNA (PMID 21318024)
- [arginyl-2,'6'-dimethyltyrosyl-lysyl-phenylalaninamide co-treated with triclopyr] results in increased expression of PRDX5 mRNA (PMID 21318024)
- triclopyr inhibits the reaction [arginyl-2,'6'-dimethyltyrosyl-lysyl-phenylalaninamide results in increased expression of PRDX6 mRNA] (PMID 21318024)
